(2Z,6E)-farnesyl-diphosphate diphosphate-lyase (cyclizing, (+)-2-epi-prezizaene-forming)
KEGG reaction R13310

[Equation]
2-cis,6-trans-Farnesyl diphosphate <=> (+)-2-epi-Prezizaene + Diphosphate

[Compounds]
* Diphosphate (C00013, H4P2O7)
* 2-cis,6-trans-Farnesyl diphosphate (C16826, C15H28O7P2)
* (+)-2-epi-Prezizaene (C22908, C15H24)

[Enzymes]
* (+)-2-epi-prezizaene synthase (EC 4.2.3.226)
